CSNK1G3 (Homo sapiens): relations recorded in Comparative Toxicogenomics Database
This database curates links between chemicals and genes. Its gene-to-gene pairs are inferred by rule, often only because both genes are linked to the same chemical, so the cited papers may not show a direct effect.

CSNK1G3 has its state changed by AQP7 [PMID 11972053, 32406909]; AQP9 [PMID 11972053, 19341753, 32406909]; AS3MT [PMID 28537708, 32406909]; CTSL [PMID 23968587, 32406909]; GSTO1 [PMID 16930657, 32406909]; PNP [PMID 12928150, 19248796, 32406909]; SLCO1B1 [PMID 16479312, 32406909].
CSNK1G3 is affected by 2-methylcholine [PMID 21179406]; CGP 52608 [PMID 28238834]; FR900359 [PMID 37730182]; Resveratrol [PMID 23557933]; Vitamin E [PMID 19244175]; acrolein [PMID 32699268]; alpha-pinene [PMID 32699268]; aristolochic acid A [PMID 33212167]; arsenite(3-) [PMID 32406909]; benzo[a]pyrene diol epoxide I [PMID 19150397, 20018196]; bisphenol A [PMID 33376534]; caffeine [PMID 35688186]; copper(II) sulfate [PMID 19549813]; coumestrol [PMID 19167446]; cyclosporin A [PMID 25562108]; dicrotophos [PMID 28302478]; doxorubicin [PMID 29803840]; leflunomide [PMID 28988120]; ozone [PMID 32699268]; urethane [PMID 28818685]; valproic acid [PMID 23179753]; volatile organic compound [PMID 32699268].
CSNK1G3 is in a complex with G3BP1; RORA.